# ACADS deficiency
KEGG variant 35v1, Homo sapiens
Type: Loss of function
Gene: ACADS  short-chain specific acyl-CoA dehydrogenase, mitochondrial isoform 1 precursor

## Variations
  mutations; OmimVar: 606885

## Networks
  beta-Oxidation in mitochondria (nt06020)

## Diseases
  SCAD deficiency (H01980)

## References
  Naito E et al. Short chain acyl-coenzyme A dehydrogenase (SCAD) deficiency. Immunochemical demonstration of molecular heterogeneity due to variant SCAD with differing stability. J Clin Invest 84:1671-4 (1989) PMID:2808706
